Pathway: riboflavin biosynthesis
Organism: Streptococcus pneumoniae (strain P1031)

Class: Cofactor biosynthesis

Sub-pathway: riboflavin from 2-hydroxy-3-oxobutyl phosphate and 5-amino-6-(D-ribitylamino)uracil
Step 1 of 2: 6,7-dimethyl-8-ribityllumazine synthase, gene ribH (SPP_0232), UniProt C1CI69, EC 2.5.1.78
  (2S)-2-hydroxy-3-oxobutyl phosphate + 5-amino-6-(D-ribitylamino)uracil = 6,7-dimethyl-8-(1-D-ribityl)lumazine + phosphate + 2 H2O + H(+) [RHEA:26152]
  Evidence for the pathway: by sequence model
